AKT3 (AKT serine/threonine kinase 3)
Homo sapiens, CollecTRI2

Regulator class: other regulator or complex
Content: signed links from curated resources and from text mining of abstracts (ExTRI2); counts in brackets are statements of an increase or a decrease

Activated targets (1):
- JAG1 (jagged canonical Notch ligand 1): SIGNOR (2 up, 0 down); PMID 38402584
